GeneTrailExpress: a web-based pipeline for the statistical evaluation of microarray experiments
GeneTrailExpress: a web-based pipeline for the statistical evaluation of microarray experiments. Andreas Keller, et al. BMC Bioinformatics. 2008;9:552-552. PMC2627893, F2

BiNA GUI. For the gene expression omnibus data set GDS1312, containing human lung cancer samples and normal controls, the result of the cell cycle pathway is sown. The performed gene set enrichment analysis computed a p-value of 0.0074, providing evidence for a clear up-regulation of the cell cycle in lung cancer. All genes are colored with respect to their over-expression, the tale green complexes correspond to protein complexes.

Text mining of the figure suggests these Mus musculus genes: Coc, Cdk7, Bel
